Lipoprotein biosynthesis (diacylglyceryl transfer) in Geobacillus thermodenitrificans (strain NG80-2)

Class: Protein modification

Member: Phosphatidylglycerol--prolipoprotein diacylglyceryl transferase, gene lgt (GTNG_3031), UniProt A4ISS2, EC 2.5.1.145
  L-cysteinyl-[prolipoprotein] + a 1,2-diacyl-sn-glycero-3-phospho-(1'-sn-glycerol) = an S-1,2-diacyl-sn-glyceryl-L-cysteinyl-[prolipoprotein] + sn-glycerol 1-phosphate + H(+) [RHEA:56712]
  Location: Cell membrane; Multi-pass membrane protein
  Evidence for the pathway: by sequence model
